Reaction: PMF [side 1] + beta-D-galactopyranosyl-(1->3)-D-arabinose [side 1] = PMF [side 2] + beta-D-galactopyranosyl-(1->3)-D-arabinose [side 2]
Mass and charge balanced. Transport between compartments.
Compounds:
- PMF (MNXM01; mnx:PMF), H, charge 1, SMILES [H+]
- beta-D-galactopyranosyl-(1->3)-D-arabinose (MNXM736114; chebi:73916), C11H20O10, charge 0, SMILES O=C[C@@H](O)[C@H](O[C@@H]1O[C@H](CO)[C@H](O)[C@H](O)[C@H]1O)[C@H](O)CO

The same reaction in each source database:
- MetaCyc: H+ [outside] + 3-O-beta-D-galactopyranosyl-D-arabinose [outside] <=> H+ [inside] + 3-O-beta-D-galactopyranosyl-D-arabinose [inside]
- ModelSEED: H+ [outside] + 3-O-b-D-galactopyranosyl-D-arabinose [outside] = H+ [inside] + 3-O-b-D-galactopyranosyl-D-arabinose [inside]

Names: 3-O-beta-D-galactopyranosyl-D-arabinose:proton symport; TRANS-RXNAVI-26524.ce.brachyexp.CPD-3785_CPD-3785

Source identifiers: MetaCyc RXN0-7217, ModelSEED rxn29586
MetaNetX MNXR178873
